Type: protein
Organism: Homo sapiens

Targets:
[this protein] is a component of [this protein]/RELA (complex). PMID 9056676
[this protein] increases the expression of CSRP1 by transcriptional regulation (indirect). PMID 14522018

Regulator: REL
Identifier: Q04864
Protein name: Proto-oncogene c-Rel